Compound: GDP-3,6-dideoxy-D-galactose
KEGG compound C05136

## Properties
Formula: C16H25N5O14P2
Exact mass: 573.0873
Mol weight: 573.3423

## Cross-references
PubChem: 7556
NIKKAJI: J2.754.785K
